Retinal rod cell development enabled by nrl and mafba Drer
Organism: Danio rerio
Type: Gene Ontology causal activity model

Activities:
1. activity of nrl [mutant phenotype: PMID 35245286]
   is causally upstream of or within retinal rod cell development [mutant phenotype: PMID 35245286]
2. activity of mafba [genetic interaction: PMID 35245286]
   is causally upstream of or within retinal rod cell development [genetic interaction: PMID 35245286]
3. activity of nrl [mutant phenotype: PMID 35245286]
   is causally upstream of or within retinal cone cell development [mutant phenotype: PMID 35245286]
Other statements:
- mafba
- molecular_function
- nrl
- retinal rod cell development

Gene products: mafba, nrl